MNXR96199: UDP-GlcNAc:betaGal beta-1,3-N-acetylglucosaminyltransferase 5

Reaction: UDP (MNXM1102128) + N-acetyl-beta-D-glucosaminyl-(1->3)-beta-D-galactosyl-(1->4)-beta-D-glucosylceramide (MNXM729845) = UDP-N-acetyl-alpha-D-glucosamine (MNXM1104529) + Galactosyl glucosyl ceramide (MNXM162474)
Not balanced or not checked.
Compounds:
- UDP (MNXM1102128; chebi:58223), C9H11N2O12P2, charge -3, SMILES O=C1C=CN([C@@H]2O[C@H](COP(=O)([O-])OP(=O)([O-])[O-])[C@@H](O)[C@H]2O)C(=O)N1
- N-acetyl-beta-D-glucosaminyl-(1->3)-beta-D-galactosyl-(1->4)-beta-D-glucosylceramide (MNXM729845; biggM:acglcgalgluside_cho)
- UDP-N-acetyl-alpha-D-glucosamine (MNXM1104529; chebi:57705), C17H25N3O17P2, charge -2, SMILES CC(=O)N[C@H]1[C@@H](OP(=O)([O-])OP(=O)([O-])OC[C@H]2O[C@@H](N3C=CC(=O)NC3=O)[C@H](O)[C@@H]2O)O[C@H](CO)[C@@H](O)[C@@H]1O
- Galactosyl glucosyl ceramide (MNXM162474; biggM:galgluside_cho)

The same reaction in each source database:
- BiGG B3GNT51g_cho (UDP-GlcNAc:betaGal beta-1,3-N-acetylglucosaminyltransferase 5): H+ + UDP C9H11N2O12P2 + N-acetyl-beta-D-glucosaminyl-(1->3)-beta-D-galactosyl-(1->4)-beta-D-glucosylceramide = UDP-N-acetyl-D-glucosamine + Galactosyl glucosyl ceramide
